Possible Homo sapiens genes, matched automatically to the figure's text: NLRP3, TBK1, IRF3, MAVS, IRF7
Possible Mus musculus genes, matched automatically to the figure's text: Nlrp3, Tbk1, Irf3, Mavs, Irf7, Ifna

Caption: DDX3 participates in immune signaling pathways. (a) DDX3 participates in cell fate decisions through NLRP3-inflammasome activation or stress granules assembly. (b) DDX3 is a key component during innate immune response participating in sensing of viral RNA and MAVS activation but also as a phosphorylation target and a co-transcriptional factor in the type I IFN production signaling pathway.
Paper: RNA Helicase DDX3: A Double-Edged Sword for Viral Replication and Immune Signaling. Tomás Hernández-Díaz, et al. Microorganisms. 2021 Jun;9(6):1206. PMC8227550, F3
Pathway figure: RNA Helicase DDX3: A Double-Edged Sword for Viral Replication and Immune Signaling
